bisindolylmaleimide IX
Homo sapiens, Comparative Toxicogenomics Database, MeSH C467001

Interactions in context:
- bisindolylmaleimide IX inhibits the reaction [P2RY1 protein results in increased phosphorylation of and results in increased activity of AKT1 protein] (PMID 16236484)
- bisindolylmaleimide IX results in decreased phosphorylation of and results in decreased activity of AKT1 protein (PMID 16236484)
- bisindolylmaleimide IX results in decreased degradation of and results in increased expression of TP53 protein (PMID 16055726)
